Candidate Homo sapiens genes, from OCR of the figure and alias matching: MYD88, RAC1, CDC42, TRAF6

Caption: Signaling pathways for NF-κB activation by IL-1β. Following the interaction of IL-1 with the type 1 IL-1 receptor, the NIK-IKK pathway can be activated through the MyD88, IRAK, and TRAF6 signaling proteins. Alternatively, Rac1 and Cdc42 can activate the NADPH oxidase complex and induce NF-κB activity through the production of ROIs. Other pathways involve, in lymphoid cells, the cytoplasmic phospholipase A2, the 5-LOX, and FLAP complex and the production of ROIs or, in epithelial cells, the acid sphingomyelinase (SMase) and the production of ceramide. CPLA2, cytosolic phospholipase A2.
Paper: Reactive Oxygen Intermediate-Dependent NF-κB Activation  by Interleukin-1β Requires 5-Lipoxygenase or  NADPH Oxidase Activity. Giuseppina Bonizzi, et al. Mol Cell Biol. 1999 Mar;19(3):1950-1960. PMC83988, FIG. 10
Pathway figure: Signaling pathways for NFKB activation by IL-1B
